4-Methyl-5--2-phosphoethyl-thiazole (cpd02654) in ModelSEED biochemistry

formula C6H8NO4PS, charge -2, mass 222.0; SMILES Cc1ncsc1CCOP(=O)([O-])[O-]; InChIKey OCYMERZCMYJQQO-UHFFFAOYSA-L

Synonyms: 2-(4-methyl-1,3-thiazol-5-yl)ethyl phosphate; 4-4-methyl-5-(2-phosphonooxyethyl)-thiazole; 4-Methyl-5-(2-phosphoethyl)-thiazole; 4-Methyl-5-(2-phosphoethyl)thiazole; 4-Methyl-5-(2-phosphono-oxyethyl)-thiazole; 4-Methyl-5-(2-phosphono-oxyethyl)thiazole; 4-methyl-5-(2- phosphoethyl)-thiazole; 4-methyl-5-(2-phosphoethyl)-thiazole

KEGG C04327; MetaCyc THZ-P; ChEBI 58296; BiGG 4mpetz

Formed in:
- ATP + 4-Methyl-5--2-hydroxyethyl-thiazole <=> ADP + H+ + 4-Methyl-5--2-phosphoethyl-thiazole (rxn03075, EC 2.7.1.50)
- L-Tyrosine + 1-deoxy-D-xylulose5-phosphate + C15815 <=> 4-Methyl-5--2-phosphoethyl-thiazole (rxn07296)
- L-Tyrosine + Iminoglycine + C15815 <=> 4-Methyl-5--2-phosphoethyl-thiazole (rxn07297)
- ATP + L-Tyrosine + L-Cysteine + 1-deoxy-D-xylulose5-phosphate => H2O + CO2 + PPi + AMP + L-Alanine + H+ + 4-Methyl-5--2-phosphoethyl-thiazole + 4-Hydroxy-benzylalcohol (rxn09310)
- Glycine + H+ + L-Cysteine + ribose-5-phosphate + O-Acetyl-L-homoserine => 3 H2O + CO2 + NH3 + Pyruvate + Acetate + GABA + 4-Methyl-5--2-phosphoethyl-thiazole (rxn09630)
- Glycine + H+ + L-Cysteine + D-Xylulose5-phosphate + O-Acetyl-L-homoserine => 3 H2O + CO2 + NH3 + Pyruvate + Acetate + GABA + 4-Methyl-5--2-phosphoethyl-thiazole (rxn09631)
- H2O + 2-carboxylate-4-methyl-5-beta-(ethyl adenosine 5-diphosphate) thiazole => CO2 + AMP + H+ + 4-Methyl-5--2-phosphoethyl-thiazole (rxn27030)
Consumed in:
- H+ + 4-Methyl-5--2-phosphoethyl-thiazole + 4-Amino-2-methyl-5-diphosphomethylpyrimidine <=> PPi + Thiamine phosphate (rxn02305, EC 2.5.1.3)
- H+ + 4-Methyl-5--2-phosphoethyl-thiazole + 4-amino-5-hydroxymethyl-2-methylpyrimidine-pyrophosphate <=> PPi + Thiamine phosphate (rxn32181, EC 2.5.1.3)